Possible Homo sapiens genes, matched automatically to the figure's text: TLR4, PTN, ICAM1, IL1B, IL6, CCL2, VCAM1

Caption: Schematic representing the key role of IFNα and LPS-activated monocyte-derived exosomes in brain endothelial stimulation. We propose that IFNα and LPS together cause significant changes in the monocyte exosome cargo, specifically miRNAs. These exosomes are taken up by the brain endothelial cells leading to damage in the form of abnormal upregulation of adhesion molecules, chemoattractants and pro-inflammatory cytokines. This mechanism is regulated by the TLR4/NF-κB pathway and involves dysregulated epigenetic operation by miRNAs known to be involved in these pathways. These miRNAs are constitutively expressed in endothelial cells (left panel). Stimulation of monocytes by IFNα and/or LPS changes the miRNA content within the exosomes and thereby the recipient endothelial cells (middle). Inhibiting the release of exosomes or TLR4 or NF-κB reverse this effect (right).
Paper: Immune activated monocyte exosomes alter microRNAs in brain endothelial cells and initiate an inflammatory response through the TLR4/MyD88 pathway. Pranjali Dalvi, et al. Sci Rep. 2017;7:9954. PMC5577170, F7
Pathway figure: Schematic representing the key role of IFNA and LPS-activated monocyte-derived exosomes in brain endothelial stimulation
